RHEA:67828: lipid-A-disaccharide synthase

Enzyme classification: EC 2.4.1.182, lipid-A-disaccharide synthase
Equation: a lipid X + a UDP-2-N,3-O-bis[(3R)-3-hydroxyacyl]-alpha-D-glucosamine = a lipid A disaccharide + UDP + H(+)
Participants:
- a lipid X [2-N,3-O-bis[(3R)-3-hydroxyacyl]-α-D-glucosaminyl 1-phosphate(2−)]: CHEBI:176338; formula C12H18NO12PR2, charge -2; SMILES *[C@@H](O)CC(=O)N[C@H]1[C@@H](OP(=O)([O-])[O-])O[C@H](CO)[C@@H](O)[C@@H]1OC(=O)C[C@@H](*)O
- a UDP-2-N,3-O-bis[(3R)-3-hydroxyacyl]-alpha-D-glucosamine [UDP-2-N,3-O-bis[(3R)-3-hydroxyacyl]-α-D-glucosamine(2−)]: CHEBI:137748; formula C21H29N3O20P2R2, charge -2; SMILES *[C@@H](O)CC(=O)N[C@H]1[C@@H](OP(=O)([O-])OP(=O)([O-])OC[C@H]2O[C@@H](n3ccc(=O)[nH]c3=O)[C@H](O)[C@@H]2O)O[C@H](CO)[C@@H](O)[C@@H]1OC(=O)C[C@@H](*)O
- a lipid A disaccharide [2,3,2',3'-tetrakis[(3R)-3-hydroxyacyl]-α-D-glucosaminyl-1,6-β-D-glucosamine 1-phosphate(2−)]: CHEBI:176343; formula C24H35N2O20PR4, charge -2; SMILES *[C@@H](O)CC(=O)N[C@H]1[C@H](OC[C@H]2O[C@H](OP(=O)([O-])[O-])[C@H](NC(=O)C[C@@H](*)O)[C@@H](OC(=O)C[C@@H](*)O)[C@@H]2O)O[C@H](CO)[C@@H](O)[C@@H]1OC(=O)C[C@@H](*)O
- UDP [UDP(3−)]: CHEBI:58223; formula C9H11N2O12P2, charge -3; SMILES O=c1ccn([C@@H]2O[C@H](COP(=O)([O-])OP(=O)([O-])[O-])[C@@H](O)[C@H]2O)c(=O)[nH]1
- H(+) [hydron]: CHEBI:15378; formula H, charge 1; SMILES [H+]
Reaction SMILES (left to right): *[C@@H](O)CC(=O)N[C@H]1[C@@H](OP(=O)([O-])[O-])O[C@H](CO)[C@@H](O)[C@@H]1OC(=O)C[C@@H](*)O.*[C@@H](O)CC(=O)N[C@H]1[C@@H](OP(=O)([O-])OP(=O)([O-])OC[C@H]2O[C@@H](N3C=CC(=O)NC3=O)[C@H](O)[C@@H]2O)O[C@H](CO)[C@@H](O)[C@@H]1OC(=O)C[C@@H](*)O>>*[C@@H](O)CC(=O)N[C@H]1[C@H](OC[C@H]2O[C@H](OP(=O)([O-])[O-])[C@H](NC(=O)C[C@@H](*)O)[C@@H](OC(=O)C[C@@H](*)O)[C@@H]2O)O[C@H](CO)[C@@H](O)[C@@H]1OC(=O)C[C@@H](*)O.O=C1C=CN([C@@H]2O[C@H](COP(=O)([O-])OP(=O)([O-])[O-])[C@@H](O)[C@H]2O)C(=O)N1.[H+]
Status: approved, chemically balanced.
Gene Ontology function: GO:0008915 lipid-A-disaccharide synthase activity
Cross-references: MetaCyc RXN-22484
General form of 1 reaction(s):
- 2-N,3-O-bis[(3R)-3-hydroxytetradecanoyl]-alpha-D-glucosaminyl 1-phosphate + UDP-2-N,3-O-bis[(3R)-3-hydroxytetradecanoyl]-alpha-D-glucosamine = lipid A disaccharide (E. coli) + UDP + H(+) (RHEA:22668)

Enzymes curated in Swiss-Prot (258 proteins, 255 organisms):
- Escherichia coli (strain K12): lpxB, Lipid-A-disaccharide synthase (P10441; experimental; PMID:6370995)
- Acidobacterium capsulatum (strain ATCC 51196 / DSM 11244 / BCRC 80197 / JCM 7670 / NBRC 15755 / NCIMB 13165 / 161): lpxB, Lipid-A-disaccharide synthase (C1F718; by sequence model)
- Acinetobacter baylyi (strain ATCC 33305 / BD413 / ADP1): lpxB, Lipid-A-disaccharide synthase (Q6FA07; by sequence model)
- Actinobacillus pleuropneumoniae serotype 3 (strain JL03): lpxB, Lipid-A-disaccharide synthase (B0BRG6; by sequence model)
- Actinobacillus pleuropneumoniae serotype 5b (strain L20): lpxB, Lipid-A-disaccharide synthase (A3MY79; by sequence model)
- Actinobacillus pleuropneumoniae serotype 7 (strain AP76): lpxB, Lipid-A-disaccharide synthase (B3GZJ7; by sequence model)
- Aeromonas hydrophila subsp. hydrophila (strain ATCC 7966 / DSM 30187 / BCRC 13018 / CCUG 14551 / JCM 1027 / KCTC 2358 / NCIMB 9240 / NCTC 8049): lpxB, Lipid-A-disaccharide synthase (A0KHH6; by sequence model)
- Albidiferax ferrireducens (strain ATCC BAA-621 / DSM 15236 / T118) (Rhodoferax ferrireducens): lpxB, Lipid-A-disaccharide synthase (Q21WX7; by sequence model)
- Alcanivorax borkumensis (strain ATCC 700651 / DSM 11573 / NCIMB 13689 / SK2): lpxB, Lipid-A-disaccharide synthase (Q0VQE4; by sequence model)
- Aliivibrio fischeri (strain ATCC 700601 / ES114) (Vibrio fischeri): lpxB, Lipid-A-disaccharide synthase (Q5E3F2; by sequence model)
- Aliivibrio fischeri (strain MJ11) (Vibrio fischeri): lpxB, Lipid-A-disaccharide synthase (B5F9W3; by sequence model)
- Aliivibrio salmonicida (strain LFI1238) (Vibrio salmonicida (strain LFI1238)): lpxB, Lipid-A-disaccharide synthase (B6EJW7; by sequence model)
- Alkalilimnicola ehrlichii (strain ATCC BAA-1101 / DSM 17681 / MLHE-1): lpxB, Lipid-A-disaccharide synthase (Q0A7J2; by sequence model)
- Alteromonas mediterranea (strain DSM 17117 / CIP 110805 / LMG 28347 / Deep ecotype): lpxB, Lipid-A-disaccharide synthase (B4RVJ5; by sequence model)
- Anaeromyxobacter dehalogenans (strain 2CP-C): lpxB, Lipid-A-disaccharide synthase (Q2IL69; by sequence model)
- Anaeromyxobacter dehalogenans (strain ATCC BAA-258 / DSM 21875 / 2CP-1): lpxB, Lipid-A-disaccharide synthase (B8JE78; by sequence model)
- Anaeromyxobacter sp. (strain K): lpxB, Lipid-A-disaccharide synthase (B4UHR6; by sequence model)
- Aquifex aeolicus (strain VF5): lpxB, Lipid-A-disaccharide synthase (O67420)
- Arabidopsis thaliana (Mouse-ear cress): LPXB, Probable lipid-A-disaccharide synthase, mitochondrial (F4IF99)
- Aromatoleum aromaticum (strain DSM 19018 / LMG 30748 / EbN1) (Azoarcus sp. (strain EbN1)): lpxB, Lipid-A-disaccharide synthase (Q5NZG2; by sequence model)
- Azoarcus olearius: lpxB, Lipid-A-disaccharide synthase (A1K6Q8; by sequence model)
- Azotobacter vinelandii (strain DJ / ATCC BAA-1303): lpxB, Lipid-A-disaccharide synthase (C1DST3; by sequence model)
- Blochmanniella floridana: lpxB, Lipid-A-disaccharide synthase (Q7VRD3; by sequence model)
- Blochmanniella pennsylvanica (strain BPEN): lpxB, Lipid-A-disaccharide synthase (Q493B9; by sequence model)
- Bordetella avium (strain 197N): lpxB, Lipid-A-disaccharide synthase (Q2L147; by sequence model)
- Bordetella bronchiseptica (strain ATCC BAA-588 / NCTC 13252 / RB50) (Alcaligenes bronchisepticus): lpxB, Lipid-A-disaccharide synthase (Q7WJ81; by sequence model)
- Bordetella parapertussis (strain 12822 / ATCC BAA-587 / NCTC 13253): lpxB, Lipid-A-disaccharide synthase (Q7WA47; by sequence model)
- Bordetella pertussis (strain Tohama I / ATCC BAA-589 / NCTC 13251): lpxB, Lipid-A-disaccharide synthase (Q7VYB7; by sequence model)
- Bordetella petrii (strain ATCC BAA-461 / DSM 12804 / CCUG 43448 / CIP 107267 / Se-1111R): lpxB, Lipid-A-disaccharide synthase (A9INR9; by sequence model)
- Bradyrhizobium diazoefficiens (strain JCM 10833 / BCRC 13528 / IAM 13628 / NBRC 14792 / USDA 110): lpxB, Lipid-A-disaccharide synthase (Q89KQ7; by sequence model)
- Burkholderia ambifaria (strain ATCC BAA-244 / DSM 16087 / CCUG 44356 / LMG 19182 / AMMD) (Burkholderia cepacia (strain AMMD)): lpxB, Lipid-A-disaccharide synthase (Q0BE28; by sequence model)
- Burkholderia ambifaria (strain MC40-6): lpxB, Lipid-A-disaccharide synthase (B1YS61; by sequence model)
- Burkholderia cenocepacia (strain ATCC BAA-245 / DSM 16553 / LMG 16656 / NCTC 13227 / J2315 / CF5610) (Burkholderia cepacia (strain J2315)): lpxB, Lipid-A-disaccharide synthase (B4ECL8; by sequence model)
- Burkholderia cenocepacia (strain HI2424): lpxB, Lipid-A-disaccharide synthase (A0K8D0; by sequence model)
- Burkholderia lata (strain ATCC 17760 / DSM 23089 / LMG 22485 / NCIMB 9086 / R18194 / 383): lpxB, Lipid-A-disaccharide synthase (Q39F56; by sequence model)
- Burkholderia mallei (strain ATCC 23344): lpxB, Lipid-A-disaccharide synthase (Q62JD7; by sequence model)
- Burkholderia mallei (strain NCTC 10229): lpxB, Lipid-A-disaccharide synthase (A2SB86; by sequence model)
- Burkholderia mallei (strain NCTC 10247): lpxB, Lipid-A-disaccharide synthase (A3MKS9; by sequence model)
- Burkholderia mallei (strain SAVP1): lpxB, Lipid-A-disaccharide synthase (A1V555; by sequence model)
- Burkholderia multivorans (strain ATCC 17616 / 249): lpxB, Lipid-A-disaccharide synthase (A9AIM7; by sequence model)
- Burkholderia orbicola (strain AU 1054): lpxB, Lipid-A-disaccharide synthase (Q1BHG9; by sequence model)
- Burkholderia orbicola (strain MC0-3): lpxB, Lipid-A-disaccharide synthase (B1JUD7; by sequence model)
- Burkholderia pseudomallei (strain 1106a): lpxB, Lipid-A-disaccharide synthase (A3NWL7; by sequence model)
- Burkholderia pseudomallei (strain 1710b): lpxB, Lipid-A-disaccharide synthase (Q3JR42; by sequence model)
- Burkholderia pseudomallei (strain 668): lpxB, Lipid-A-disaccharide synthase (A3NAT4; by sequence model)
- Burkholderia pseudomallei (strain K96243): lpxB, Lipid-A-disaccharide synthase (Q63T25; by sequence model)
- Burkholderia thailandensis (strain ATCC 700388 / DSM 13276 / CCUG 48851 / CIP 106301 / E264): lpxB, Lipid-A-disaccharide synthase (Q2SWY5; by sequence model)
- Burkholderia vietnamiensis (strain G4 / LMG 22486) (Burkholderia cepacia (strain R1808)): lpxB, Lipid-A-disaccharide synthase (A4JF62; by sequence model)
- Campylobacter jejuni (strain RM1221): lpxB, Lipid-A-disaccharide synthase (Q5HWH9; by sequence model)
- Campylobacter jejuni subsp. jejuni serotype O:2 (strain ATCC 700819 / NCTC 11168): lpxB, Lipid-A-disaccharide synthase (Q9PIK8)
- Campylobacter jejuni subsp. jejuni serotype O:6 (strain 81116 / NCTC 11828): lpxB, Lipid-A-disaccharide synthase (A8FK76; by sequence model)
- Cellvibrio japonicus (strain Ueda107) (Pseudomonas fluorescens subsp. cellulosa): lpxB, Lipid-A-disaccharide synthase (B3PBR1; by sequence model)
- Chlamydia abortus (strain DSM 27085 / S26/3) (Chlamydophila abortus): lpxB, Lipid-A-disaccharide synthase (Q5L586)
- Chlamydia caviae (strain ATCC VR-813 / DSM 19441 / 03DC25 / GPIC) (Chlamydophila caviae): lpxB, Lipid-A-disaccharide synthase (Q821Z3)
- Chlamydia felis (strain Fe/C-56) (Chlamydophila felis): lpxB, Lipid-A-disaccharide synthase (Q255P5)
- Chlamydia muridarum (strain MoPn / Nigg): lpxB, Lipid-A-disaccharide synthase (Q9PJY4)
- Chlamydia pneumoniae (Chlamydophila pneumoniae): lpxB, Lipid-A-disaccharide synthase (Q9Z6U3)
- Chlamydia trachomatis serovar A (strain ATCC VR-571B / DSM 19440 / HAR-13): lpxB, Lipid-A-disaccharide synthase (Q3KLU2)
- Chlamydia trachomatis serovar D (strain ATCC VR-885 / DSM 19411 / UW-3/Cx): lpxB, Lipid-A-disaccharide synthase (O84416)
- Chromobacterium violaceum (strain ATCC 12472 / DSM 30191 / JCM 1249 / CCUG 213 / NBRC 12614 / NCIMB 9131 / NCTC 9757 / MK): lpxB, Lipid-A-disaccharide synthase (Q7NVY1; by sequence model)
- Chromohalobacter israelensis (strain ATCC BAA-138 / DSM 3043 / CIP 106854 / NCIMB 13768 / 1H11) (Chromohalobacter salexigens): lpxB, Lipid-A-disaccharide synthase (Q1R020; by sequence model)
- Citrobacter koseri (strain ATCC BAA-895 / CDC 4225-83 / SGSC4696): lpxB, Lipid-A-disaccharide synthase (A8ALA6; by sequence model)
- Colwellia psychrerythraea (strain 34H / ATCC BAA-681) (Vibrio psychroerythus): lpxB, Lipid-A-disaccharide synthase (Q485F5; by sequence model)
- Coxiella burnetii (strain CbuG_Q212) (Coxiella burnetii (strain Q212)): lpxB, Lipid-A-disaccharide synthase (B6J161; by sequence model)
- Coxiella burnetii (strain CbuK_Q154) (Coxiella burnetii (strain Q154)): lpxB, Lipid-A-disaccharide synthase (B6J9H1; by sequence model)
- Coxiella burnetii (strain Dugway 5J108-111): lpxB, Lipid-A-disaccharide synthase (A9KC41; by sequence model)
- Coxiella burnetii (strain RSA 331 / Henzerling II): lpxB, Lipid-A-disaccharide synthase (A9NCA7; by sequence model)
- Coxiella burnetii (strain RSA 493 / Nine Mile phase I): lpxB, Lipid-A-disaccharide synthase (Q83DS5; by sequence model)
- Cupriavidus metallidurans (strain ATCC 43123 / DSM 2839 / NBRC 102507 / CH34) (Ralstonia metallidurans): lpxB, Lipid-A-disaccharide synthase (Q1LNE5; by sequence model)
- Cupriavidus pinatubonensis (strain JMP 134 / LMG 1197) (Cupriavidus necator (strain JMP 134)): lpxB, Lipid-A-disaccharide synthase (Q470F0; by sequence model)
- Dechloromonas aromatica (strain RCB): lpxB, Lipid-A-disaccharide synthase (Q47F79; by sequence model)
- Desulfotalea psychrophila (strain LSv54 / DSM 12343): lpxB, Lipid-A-disaccharide synthase (Q6ALW0; by sequence model)
- Ectopseudomonas mendocina (strain ymp) (Pseudomonas mendocina): lpxB, Lipid-A-disaccharide synthase (A4XWS8; by sequence model)
- Enterobacter sp. (strain 638): lpxB, Lipid-A-disaccharide synthase (A4W6S7; by sequence model)
- Erwinia tasmaniensis (strain DSM 17950 / CFBP 7177 / CIP 109463 / NCPPB 4357 / Et1/99): lpxB, Lipid-A-disaccharide synthase (B2VHX9; by sequence model)
- Escherichia coli (strain 55989 / EAEC): lpxB, Lipid-A-disaccharide synthase (B7LGP4; by sequence model)
- Escherichia coli (strain ATCC 8739 / DSM 1576 / NBRC 3972 / NCIMB 8545 / WDCM 00012 / Crooks): lpxB, Lipid-A-disaccharide synthase (B1IQF9; by sequence model)
- Escherichia coli (strain K12 / DH10B): lpxB, Lipid-A-disaccharide synthase (B1XD51; by sequence model)
- Escherichia coli (strain K12 / MC4100 / BW2952): lpxB, Lipid-A-disaccharide synthase (C4ZRS4; by sequence model)
- Escherichia coli (strain SE11): lpxB, Lipid-A-disaccharide synthase (B6HZF6; by sequence model)
- Escherichia coli (strain SMS-3-5 / SECEC): lpxB, Lipid-A-disaccharide synthase (B1LGY4; by sequence model)
- Escherichia coli (strain UTI89 / UPEC): lpxB, Lipid-A-disaccharide synthase (Q1RG07; by sequence model)
- Escherichia coli O127:H6 (strain E2348/69 / EPEC): lpxB, Lipid-A-disaccharide synthase (B7UJ83; by sequence model)
- Escherichia coli O139:H28 (strain E24377A / ETEC): lpxB, Lipid-A-disaccharide synthase (A7ZHS2; by sequence model)
- Escherichia coli O157:H7: lpxB, Lipid-A-disaccharide synthase (Q8X8X7; by sequence model)
- Escherichia coli O157:H7 (strain EC4115 / EHEC): lpxB, Lipid-A-disaccharide synthase (B5Z0G1; by sequence model)
- Escherichia coli O17:K52:H18 (strain UMN026 / ExPEC): lpxB, Lipid-A-disaccharide synthase (B7N849; by sequence model)
- Escherichia coli O1:K1 / APEC: lpxB, Lipid-A-disaccharide synthase (A1A7M6; by sequence model)
- Escherichia coli O45:K1 (strain S88 / ExPEC): lpxB, Lipid-A-disaccharide synthase (B7MBG3; by sequence model)
- Escherichia coli O6:H1 (strain CFT073 / ATCC 700928 / UPEC): lpxB, Lipid-A-disaccharide synthase (Q8FL07; by sequence model)
- Escherichia coli O6:K15:H31 (strain 536 / UPEC): lpxB, Lipid-A-disaccharide synthase (Q0TLF1; by sequence model)
- Escherichia coli O7:K1 (strain IAI39 / ExPEC): lpxB, Lipid-A-disaccharide synthase (B7NIE4; by sequence model)
- Escherichia coli O8 (strain IAI1): lpxB, Lipid-A-disaccharide synthase (B7M1Y5; by sequence model)
- Escherichia coli O81 (strain ED1a): lpxB, Lipid-A-disaccharide synthase (B7MP42; by sequence model)
- Escherichia coli O9:H4 (strain HS): lpxB, Lipid-A-disaccharide synthase (A7ZWC8; by sequence model)
- Escherichia fergusonii (strain ATCC 35469 / DSM 13698 / CCUG 18766 / IAM 14443 / JCM 21226 / LMG 7866 / NBRC 102419 / NCTC 12128 / CDC 0568-73): lpxB, Lipid-A-disaccharide synthase (B7LW61; by sequence model)
- Francisella philomiragia subsp. philomiragia (strain ATCC 25017 / CCUG 19701 / FSC 153 / O#319-036): lpxB, Lipid-A-disaccharide synthase (B0TXG8; by sequence model)
- Francisella tularensis subsp. holarctica (strain FTNF002-00 / FTA): lpxB, Lipid-A-disaccharide synthase (A7NAP6; by sequence model)
- Francisella tularensis subsp. holarctica (strain LVS): lpxB, Lipid-A-disaccharide synthase (Q2A4P3; by sequence model)
- Francisella tularensis subsp. holarctica (strain OSU18): lpxB, Lipid-A-disaccharide synthase (Q0BN19; by sequence model)
- Francisella tularensis subsp. mediasiatica (strain FSC147): lpxB, Lipid-A-disaccharide synthase (B2SFX3; by sequence model)
- Francisella tularensis subsp. novicida (strain ATCC 15482 / CCUG 33449 / U112): lpxB, Lipid-A-disaccharide synthase (A0Q7X9; by sequence model)
- Francisella tularensis subsp. tularensis (strain FSC 198): lpxB, Lipid-A-disaccharide synthase (Q14G55; by sequence model)
- Francisella tularensis subsp. tularensis (strain SCHU S4 / Schu 4): lpxB, Lipid-A-disaccharide synthase (Q5NEQ2; by sequence model)
- Francisella tularensis subsp. tularensis (strain WY96-3418): lpxB, Lipid-A-disaccharide synthase (A4IWJ7; by sequence model)
- Geobacter metallireducens (strain ATCC 53774 / DSM 7210 / GS-15): lpxB, Lipid-A-disaccharide synthase (Q39T49; by sequence model)
- Geobacter sulfurreducens (strain ATCC 51573 / DSM 12127 / PCA): lpxB, Lipid-A-disaccharide synthase (Q74AT9; by sequence model)
- Glaesserella parasuis serovar 5 (strain SH0165) (Haemophilus parasuis): lpxB, Lipid-A-disaccharide synthase (B8F5I8; by sequence model)
- Gloeothece citriformis (strain PCC 7424) (Cyanothece sp. (strain PCC 7424)): lpxB, Lipid-A-disaccharide synthase (B7KFS1; by sequence model)
- Gluconobacter oxydans (strain 621H) (Gluconobacter suboxydans): lpxB, Lipid-A-disaccharide synthase (Q5FUA3; by sequence model)
- Granulibacter bethesdensis (strain ATCC BAA-1260 / CGDNIH1): lpxB, Lipid-A-disaccharide synthase (Q0BS63; by sequence model)
- Haemophilus ducreyi (strain 35000HP / ATCC 700724): lpxB, Lipid-A-disaccharide synthase (Q7VMW5; by sequence model)
- Haemophilus influenzae (strain 86-028NP): lpxB, Lipid-A-disaccharide synthase (Q4QLM6; by sequence model)
- Haemophilus influenzae (strain ATCC 51907 / DSM 11121 / KW20 / Rd): lpxB, Lipid-A-disaccharide synthase (P45011)
- Haemophilus influenzae (strain PittEE): lpxB, Lipid-A-disaccharide synthase (A5UD44; by sequence model)
- Haemophilus influenzae (strain PittGG): lpxB, Lipid-A-disaccharide synthase (A5UII8; by sequence model)
- Hahella chejuensis (strain KCTC 2396): lpxB, Lipid-A-disaccharide synthase (Q2SBR1; by sequence model)
- Helicobacter acinonychis (strain Sheeba): lpxB, Lipid-A-disaccharide synthase (Q17WJ2; by sequence model)
- Helicobacter pylori (strain ATCC 700392 / 26695) (Campylobacter pylori): lpxB, Lipid-A-disaccharide synthase (O25537)
- Helicobacter pylori (strain DSM 105292 / G27): lpxB, Lipid-A-disaccharide synthase (B5Z7M7; by sequence model)
- Helicobacter pylori (strain HPAG1): lpxB, Lipid-A-disaccharide synthase (Q1CT05; by sequence model)
- Helicobacter pylori (strain J99 / ATCC 700824) (Campylobacter pylori J99): lpxB, Lipid-A-disaccharide synthase (Q9ZKY2)
- Helicobacter pylori (strain P12): lpxB, Lipid-A-disaccharide synthase (B6JM91; by sequence model)
- Helicobacter pylori (strain Shi470): lpxB, Lipid-A-disaccharide synthase (B2USW3; by sequence model)
- Histophilus somni (strain 129Pt) (Haemophilus somnus): lpxB, Lipid-A-disaccharide synthase (Q0I4M5; by sequence model)
- Histophilus somni (strain 2336) (Haemophilus somnus): lpxB, Lipid-A-disaccharide synthase (B0UW62; by sequence model)
- Hydrogenovibrio crunogenus (strain DSM 25203 / XCL-2) (Thiomicrospira crunogena): lpxB, Lipid-A-disaccharide synthase (Q31G55; by sequence model)
- Idiomarina loihiensis (strain ATCC BAA-735 / DSM 15497 / L2-TR): lpxB, Lipid-A-disaccharide synthase (Q5QYW1; by sequence model)
- Klebsiella pneumoniae subsp. pneumoniae (strain ATCC 700721 / MGH 78578): lpxB, Lipid-A-disaccharide synthase (A6T4Y4; by sequence model)
- Klebsiella variicola (strain 342) (Klebsiella pneumoniae): lpxB, Lipid-A-disaccharide synthase (B5Y1I9; by sequence model)
- Koribacter versatilis (strain Ellin345): lpxB, Lipid-A-disaccharide synthase (Q1INL4; by sequence model)
- Legionella pneumophila (strain Lens): lpxB2, Lipid-A-disaccharide synthase 2 (Q5WSK6; by sequence model); lpxB1, Lipid-A-disaccharide synthase 1 (Q5WWX7; by sequence model)
- Legionella pneumophila (strain Paris): lpxB2, Lipid-A-disaccharide synthase 2 (Q5X0T2; by sequence model); lpxB1, Lipid-A-disaccharide synthase 1 (Q5X5J5; by sequence model)
- Legionella pneumophila subsp. pneumophila (strain Philadelphia 1 / ATCC 33152 / DSM 7513): lpxB2, Lipid-A-disaccharide synthase 2 (Q5ZRD7; by sequence model); lpxB1, Lipid-A-disaccharide synthase 1 (Q5ZVR9; by sequence model)
- Magnetococcus marinus (strain ATCC BAA-1437 / JCM 17883 / MC-1): lpxB, Lipid-A-disaccharide synthase (A0L8R9; by sequence model)
- Mannheimia succiniciproducens (strain KCTC 0769BP / MBEL55E): lpxB, Lipid-A-disaccharide synthase (Q65VI1; by sequence model)
- Methylobacillus flagellatus (strain ATCC 51484 / DSM 6875 / VKM B-1610 / KT): lpxB, Lipid-A-disaccharide synthase (Q1H152; by sequence model)
- Myxococcus xanthus (strain DK1622): lpxB, Lipid-A-disaccharide synthase (Q1D393; by sequence model)
- Neisseria gonorrhoeae (strain ATCC 700825 / FA 1090): lpxB, Lipid-A-disaccharide synthase (Q5F5Y6; by sequence model)
- Neisseria meningitidis serogroup A / serotype 4A (strain DSM 15465 / Z2491): lpxB, Lipid-A-disaccharide synthase (Q9JX45)
- Neisseria meningitidis serogroup B (strain ATCC BAA-335 / MC58): lpxB, Lipid-A-disaccharide synthase (Q9K1F5)
- Neisseria meningitidis serogroup C / serotype 2a (strain ATCC 700532 / DSM 15464 / FAM18): lpxB, Lipid-A-disaccharide synthase (A1KRN0; by sequence model)
- Nitrobacter hamburgensis (strain DSM 10229 / NCIMB 13809 / X14): lpxB, Lipid-A-disaccharide synthase (Q1QMM4; by sequence model)
- Nitrobacter winogradskyi (strain ATCC 25391 / DSM 10237 / CIP 104748 / NCIMB 11846 / Nb-255): lpxB, Lipid-A-disaccharide synthase (Q3SRI5; by sequence model)
- Nitrosococcus oceani (strain ATCC 19707 / BCRC 17464 / JCM 30415 / NCIMB 11848 / C-107): lpxB, Lipid-A-disaccharide synthase (Q3JAC1; by sequence model)
- Paraburkholderia phymatum (strain DSM 17167 / CIP 108236 / LMG 21445 / STM815) (Burkholderia phymatum): lpxB, Lipid-A-disaccharide synthase (B2JIB3; by sequence model)
- Paraburkholderia phytofirmans (strain DSM 17436 / LMG 22146 / PsJN) (Burkholderia phytofirmans): lpxB, Lipid-A-disaccharide synthase (B2T5I1; by sequence model)
- Paraburkholderia xenovorans (strain LB400): lpxB, Lipid-A-disaccharide synthase (Q13XC9; by sequence model)
- Paramagnetospirillum magneticum (strain ATCC 700264 / AMB-1) (Magnetospirillum magneticum): lpxB, Lipid-A-disaccharide synthase (Q2W4D7; by sequence model)
- Pasteurella multocida (strain Pm70): lpxB, Lipid-A-disaccharide synthase (Q9CJK7)
- Pectobacterium atrosepticum (strain SCRI 1043 / ATCC BAA-672) (Erwinia carotovora subsp. atroseptica): lpxB, Lipid-A-disaccharide synthase (Q6D8D0; by sequence model)
- Pectobacterium carotovorum subsp. carotovorum (strain PC1): lpxB, Lipid-A-disaccharide synthase (C6DAJ6; by sequence model)
- Persephonella marina (strain DSM 14350 / EX-H1): lpxB, Lipid-A-disaccharide synthase (C0QR27; by sequence model)
- Photobacterium profundum (strain SS9): lpxB, Lipid-A-disaccharide synthase (Q6LN37; by sequence model)
- Photorhabdus laumondii subsp. laumondii (strain DSM 15139 / CIP 105565 / TT01) (Photorhabdus luminescens subsp. laumondii): lpxB, Lipid-A-disaccharide synthase (Q7N8N4; by sequence model)
- Prochlorococcus marinus (strain MIT 9303): lpxB, Lipid-A-disaccharide synthase (A2C745; by sequence model)
- Prochlorococcus marinus (strain MIT 9313): lpxB, Lipid-A-disaccharide synthase (Q7V5X6; by sequence model)
- Proteus mirabilis: lpxB, Lipid-A-disaccharide synthase (P72216)
- Pseudoalteromonas translucida (strain TAC 125): lpxB, Lipid-A-disaccharide synthase (Q3IIW8; by sequence model)
- Pseudomonas aeruginosa (strain ATCC 15692 / DSM 22644 / CIP 104116 / JCM 14847 / LMG 12228 / 1C / PRS 101 / PAO1): lpxB, Lipid-A-disaccharide synthase (Q9HXY8)
- Pseudomonas aeruginosa (strain LESB58): lpxB, Lipid-A-disaccharide synthase (B7V7U5; by sequence model)
- Pseudomonas aeruginosa (strain UCBPP-PA14): lpxB, Lipid-A-disaccharide synthase (Q02RB5; by sequence model)
- Pseudomonas entomophila (strain DSM 28517 / CCUG 61470 / CECT 7985 / L48): lpxB, Lipid-A-disaccharide synthase (Q1I639; by sequence model)
- Pseudomonas fluorescens (strain ATCC BAA-477 / NRRL B-23932 / Pf-5): lpxB, Lipid-A-disaccharide synthase (Q4KHG3; by sequence model)
- Pseudomonas fluorescens (strain Pf0-1): lpxB, Lipid-A-disaccharide synthase (Q3KH99; by sequence model)
- Pseudomonas fluorescens (strain SBW25): lpxB, Lipid-A-disaccharide synthase (C3K6G9; by sequence model)
- Pseudomonas paraeruginosa (strain DSM 24068 / PA7) (Pseudomonas aeruginosa (strain PA7)): lpxB, Lipid-A-disaccharide synthase (A6V1E5; by sequence model)
- Pseudomonas putida (strain ATCC 47054 / DSM 6125 / CFBP 8728 / NCIMB 11950 / KT2440): lpxB, Lipid-A-disaccharide synthase (Q88MG7; by sequence model)
- Pseudomonas putida (strain ATCC 700007 / DSM 6899 / JCM 31910 / BCRC 17059 / LMG 24140 / F1): lpxB, Lipid-A-disaccharide synthase (A5W837; by sequence model)
- Pseudomonas putida (strain GB-1): lpxB, Lipid-A-disaccharide synthase (B0KSB2; by sequence model)
- Pseudomonas putida (strain W619): lpxB, Lipid-A-disaccharide synthase (B1JBP7; by sequence model)
- Pseudomonas savastanoi pv. phaseolicola (strain 1448A / Race 6) (Pseudomonas syringae pv. phaseolicola (strain 1448A / Race 6)): lpxB, Lipid-A-disaccharide synthase (Q48F72; by sequence model)
- Pseudomonas syringae pv. syringae (strain B728a): lpxB, Lipid-A-disaccharide synthase (Q4ZWR5; by sequence model)
- Pseudomonas syringae pv. tomato (strain ATCC BAA-871 / DC3000): lpxB, Lipid-A-disaccharide synthase (Q886N0; by sequence model)
- Psychromonas ingrahamii (strain DSM 17664 / CCUG 51855 / 37): lpxB, Lipid-A-disaccharide synthase (A1SYV0; by sequence model)
- Ralstonia nicotianae (strain ATCC BAA-1114 / GMI1000) (Ralstonia solanacearum): lpxB, Lipid-A-disaccharide synthase (Q8XZH8; by sequence model)
- Rhodopseudomonas palustris (strain ATCC BAA-98 / CGA009): lpxB, Lipid-A-disaccharide synthase (Q6N5R2; by sequence model)
- Rhodopseudomonas palustris (strain BisB18): lpxB, Lipid-A-disaccharide synthase (Q215D6; by sequence model)
- Rhodopseudomonas palustris (strain HaA2): lpxB, Lipid-A-disaccharide synthase (Q2IW93; by sequence model)
- Rhodospirillum centenum (strain ATCC 51521 / SW): lpxB, Lipid-A-disaccharide synthase (B6IST7; by sequence model)
- Rickettsia akari (strain Hartford): lpxB, Lipid-A-disaccharide synthase (A8GN02; by sequence model)
- Rickettsia bellii (strain OSU 85-389): lpxB, Lipid-A-disaccharide synthase (A8GU85; by sequence model)
- Rickettsia bellii (strain RML369-C): lpxB, Lipid-A-disaccharide synthase (Q1RIC1; by sequence model)
- Rickettsia canadensis (strain McKiel): lpxB, Lipid-A-disaccharide synthase (A8EZC6; by sequence model)
- Rickettsia conorii (strain ATCC VR-613 / Malish 7): lpxB, Lipid-A-disaccharide synthase (Q92II0)
- Rickettsia felis (strain ATCC VR-1525 / URRWXCal2) (Rickettsia azadi): lpxB, Lipid-A-disaccharide synthase (Q4UJN0; by sequence model)
- Rickettsia prowazekii (strain Madrid E): lpxB, Lipid-A-disaccharide synthase (Q9ZDK7)
- Rickettsia typhi (strain ATCC VR-144 / Wilmington): lpxB, Lipid-A-disaccharide synthase (Q68X51; by sequence model)
- Ruegeria pomeroyi (strain ATCC 700808 / DSM 15171 / DSS-3) (Silicibacter pomeroyi): lpxB, Lipid-A-disaccharide synthase (Q5LSU1; by sequence model)
- Saccharophagus degradans (strain 2-40 / ATCC 43961 / DSM 17024): lpxB, Lipid-A-disaccharide synthase (Q21HI5; by sequence model)
- Salmonella agona (strain SL483): lpxB, Lipid-A-disaccharide synthase (B5F8U3; by sequence model)
- Salmonella arizonae (strain ATCC BAA-731 / CDC346-86 / RSK2980): lpxB, Lipid-A-disaccharide synthase (A9MPH9; by sequence model)
- Salmonella choleraesuis (strain SC-B67): lpxB, Lipid-A-disaccharide synthase (Q57T26; by sequence model)
- Salmonella dublin (strain CT_02021853): lpxB, Lipid-A-disaccharide synthase (B5FJ29; by sequence model)
- Salmonella enteritidis PT4 (strain P125109): lpxB, Lipid-A-disaccharide synthase (B5R421; by sequence model)
- Salmonella gallinarum (strain 287/91 / NCTC 13346): lpxB, Lipid-A-disaccharide synthase (B5RHG7; by sequence model)
- Salmonella heidelberg (strain SL476): lpxB, Lipid-A-disaccharide synthase (B4TK57; by sequence model)
- Salmonella newport (strain SL254): lpxB, Lipid-A-disaccharide synthase (B4SV11; by sequence model)
- Salmonella paratyphi A (strain AKU_12601): lpxB, Lipid-A-disaccharide synthase (B5BAN9; by sequence model)
- Salmonella paratyphi A (strain ATCC 9150 / SARB42): lpxB, Lipid-A-disaccharide synthase (Q5PD72; by sequence model)
- Salmonella paratyphi B (strain ATCC BAA-1250 / SPB7): lpxB, Lipid-A-disaccharide synthase (A9N0T2; by sequence model)
- Salmonella paratyphi C (strain RKS4594): lpxB, Lipid-A-disaccharide synthase (C0Q6K5; by sequence model)
- Salmonella schwarzengrund (strain CVM19633): lpxB, Lipid-A-disaccharide synthase (B4TYE2; by sequence model)
- Salmonella typhi: lpxB, Lipid-A-disaccharide synthase (Q8Z9A1; by sequence model)
- Salmonella typhimurium (strain LT2 / SGSC1412 / ATCC 700720): lpxB, Lipid-A-disaccharide synthase (Q8ZRN9; by sequence model)
- Serratia proteamaculans (strain 568): lpxB, Lipid-A-disaccharide synthase (A8GID3; by sequence model)
- Shewanella amazonensis (strain ATCC BAA-1098 / SB2B): lpxB, Lipid-A-disaccharide synthase (A1S4Q3; by sequence model)
- Shewanella baltica (strain OS223): lpxB, Lipid-A-disaccharide synthase (B8E7Q3; by sequence model)
- Shewanella frigidimarina (strain NCIMB 400): lpxB, Lipid-A-disaccharide synthase (Q085C9; by sequence model)
- Shewanella halifaxensis (strain HAW-EB4): lpxB, Lipid-A-disaccharide synthase (B0TP70; by sequence model)
- Shewanella loihica (strain ATCC BAA-1088 / PV-4): lpxB, Lipid-A-disaccharide synthase (A3QG90; by sequence model)
- Shewanella oneidensis (strain ATCC 700550 / JCM 31522 / CIP 106686 / LMG 19005 / NCIMB 14063 / MR-1): lpxB, Lipid-A-disaccharide synthase (Q8EGG2; by sequence model)
- Shewanella pealeana (strain ATCC 700345 / ANG-SQ1): lpxB, Lipid-A-disaccharide synthase (A8H6K3; by sequence model)
- Shewanella putrefaciens (strain CN-32 / ATCC BAA-453): lpxB, Lipid-A-disaccharide synthase (A4Y556; by sequence model)
- Shewanella sediminis (strain HAW-EB3): lpxB, Lipid-A-disaccharide synthase (A8FY29; by sequence model)
- Shewanella sp. (strain ANA-3): lpxB, Lipid-A-disaccharide synthase (A0KZ10; by sequence model)
- Shewanella sp. (strain MR-4): lpxB, Lipid-A-disaccharide synthase (Q0HGW8; by sequence model)
- Shewanella sp. (strain MR-7): lpxB, Lipid-A-disaccharide synthase (Q0HT75; by sequence model)
- Shewanella sp. (strain W3-18-1): lpxB, Lipid-A-disaccharide synthase (A1RLL4; by sequence model)
- Shewanella woodyi (strain ATCC 51908 / MS32): lpxB, Lipid-A-disaccharide synthase (B1KNT0; by sequence model)
- Shigella boydii serotype 18 (strain CDC 3083-94 / BS512): lpxB, Lipid-A-disaccharide synthase (B2U325; by sequence model)
- Shigella boydii serotype 4 (strain Sb227): lpxB, Lipid-A-disaccharide synthase (Q325V8; by sequence model)
- Shigella dysenteriae serotype 1 (strain Sd197): lpxB, Lipid-A-disaccharide synthase (Q32JS7; by sequence model)
- Shigella flexneri: lpxB, Lipid-A-disaccharide synthase (Q83SL3; by sequence model)
- Shigella flexneri serotype 5b (strain 8401): lpxB, Lipid-A-disaccharide synthase (Q0T827; by sequence model)
- Shigella sonnei (strain Ss046): lpxB, Lipid-A-disaccharide synthase (Q3Z5H6; by sequence model)
- Sodalis glossinidius (strain morsitans): lpxB, Lipid-A-disaccharide synthase (Q2NRM0; by sequence model)
- Solibacter usitatus (strain Ellin6076): lpxB, Lipid-A-disaccharide synthase (Q02AZ6; by sequence model)
- Sulfurihydrogenibium sp. (strain YO3AOP1): lpxB, Lipid-A-disaccharide synthase (B2V704; by sequence model)
- Synechocystis sp. (strain ATCC 27184 / PCC 6803 / Kazusa): lpxB, Lipid-A-disaccharide synthase (Q57310)
- Syntrophotalea carbinolica (strain DSM 2380 / NBRC 103641 / GraBd1) (Pelobacter carbinolicus): lpxB, Lipid-A-disaccharide synthase (Q3A550; by sequence model)
- Syntrophus aciditrophicus (strain SB): lpxB, Lipid-A-disaccharide synthase (Q2LVL8; by sequence model)
- Thiobacillus denitrificans (strain ATCC 25259 / T1): lpxB, Lipid-A-disaccharide synthase (Q3SKM8; by sequence model)
- Trichlorobacter lovleyi (strain ATCC BAA-1151 / DSM 17278 / SZ) (Geobacter lovleyi): lpxB, Lipid-A-disaccharide synthase (B3E4H8; by sequence model)
- Verminephrobacter eiseniae (strain EF01-2): lpxB, Lipid-A-disaccharide synthase (A1WHV5; by sequence model)
- Vibrio campbellii (strain ATCC BAA-1116): lpxB, Lipid-A-disaccharide synthase (A7MY02; by sequence model)
- Vibrio cholerae serotype O1 (strain ATCC 39315 / El Tor Inaba N16961): lpxB, Lipid-A-disaccharide synthase (Q9KPW5)
- Vibrio cholerae serotype O1 (strain ATCC 39541 / Classical Ogawa 395 / O395): lpxB, Lipid-A-disaccharide synthase (A5F627; by sequence model)
- Vibrio cholerae serotype O1 (strain M66-2): lpxB, Lipid-A-disaccharide synthase (C3LQ19; by sequence model)
- Vibrio parahaemolyticus serotype O3:K6 (strain RIMD 2210633): lpxB, Lipid-A-disaccharide synthase (Q87MF0; by sequence model)
- Vibrio vulnificus (strain CMCP6): lpxB, Lipid-A-disaccharide synthase (Q8DBE8; by sequence model)
- Vibrio vulnificus (strain YJ016): lpxB, Lipid-A-disaccharide synthase (Q7MIH2; by sequence model)
- Wigglesworthia glossinidia brevipalpis: lpxB, Lipid-A-disaccharide synthase (Q8D2H4; by sequence model)
- Xanthomonas campestris pv. campestris (strain 8004): lpxB, Lipid-A-disaccharide synthase (Q4USP7; by sequence model)
- Xanthomonas campestris pv. campestris (strain ATCC 33913 / DSM 3586 / NCPPB 528 / LMG 568 / P 25): lpxB, Lipid-A-disaccharide synthase (Q8PAW6; by sequence model)
- Xanthomonas citri pv. citri (strain 306): lpxB, Lipid-A-disaccharide synthase (Q8PML8; by sequence model)
- Xanthomonas euvesicatoria pv. vesicatoria (strain 85-10) (Xanthomonas campestris pv. vesicatoria): lpxB, Lipid-A-disaccharide synthase (Q3BVL7; by sequence model)
- Xanthomonas oryzae pv. oryzae (strain KACC10331 / KXO85): lpxB, Lipid-A-disaccharide synthase (Q5H1F3; by sequence model)
- Xanthomonas oryzae pv. oryzae (strain MAFF 311018): lpxB, Lipid-A-disaccharide synthase (Q2P4B8; by sequence model)
- Xylella fastidiosa (strain 9a5c): lpxB, Lipid-A-disaccharide synthase (Q9PEI6)
- Xylella fastidiosa (strain M12): lpxB, Lipid-A-disaccharide synthase (B0U236; by sequence model)
- Xylella fastidiosa (strain M23): lpxB, Lipid-A-disaccharide synthase (B2I7N8; by sequence model)
- Xylella fastidiosa (strain Temecula1 / ATCC 700964): lpxB, Lipid-A-disaccharide synthase (Q87EI5; by sequence model)
- Yersinia pestis: lpxB, Lipid-A-disaccharide synthase (Q8ZH55; by sequence model)
- Yersinia pseudotuberculosis serotype I (strain IP32953): lpxB, Lipid-A-disaccharide synthase (Q667K2; by sequence model)

Literature: PMID:19883124, PMID:2824445, PMID:6370995, PMID:29371662
